Curated chemical-gene interactions, Comparative Toxicogenomics Database
Organism: organism not stated

Effects on cell and tissue processes:
- the compound affects cell division (PMID 23649840)
- the compound affects mitotic spindle organization (PMID 23649840)

Compound: Demecolcine (MeSH D003703)
